Transport systems of one family in the Transporter Classification Database (Auxiliary transport proteins).

Sleepless of 78 aas and 2 TMSs.
Example: Sleepless of Homo sapiens
Protein: EAW97895.1 - hCG39052, isoform CRA_b - Homo sapiens - 1 TMS

Uncharacterized protein of 72 aas and 2 TMSs, N- and C-terminal.
Example: UP of Synaphobranchus kaupii (Kaup's arrowtooth eel)
Protein: KAJ8379346.1 - hypothetical protein SKAU_G00001240 - Synaphobranchus kaupii - 2 TMS

Uncharacterized protein of 72 aas and 2 TMSs, N- and C-terminal.
Example: UP of Solea senegalensis (Senegalese sole)
Protein: KAG7488928.1 - hypothetical protein JOB18_001279 - Solea senegalensis - 1 TMS

Quiver (Qvr) or Sleepless (Sss) of 158 aas and 2 TMSs, N- and C-terminal.
Example: Qvr of Drosophila melanogaster
Protein: qvr (B5A5T4) - UPAR/Ly6 domain-containing protein qvr - Drosophila melanogaster (Fruit fly) - 1 TMS - Cell membrane / Lipid-anchor

Uncharacterized protein of 167 aas and 2 TMSs, N- and C-terminal.
Example: UP of Didymodactylos carnosus
Protein: CAF0915307.1 - unnamed protein product - Didymodactylos carnosus - 1 TMS

Protein quiver-like isoform, X3, Qvr, of 159 aas and 2 TMSs, N- and C-terminal.
Example: Qvr of Mya arenaria
Protein: XP_052805116.1 - protein quiver-like isoform X3 - Mya arenaria - 2 TMS

Uncharacterized protein of 165 aas and 2 TMSs, N- and C-terminal
Example: UP of Monomorium pharaonis
Protein: XP_012538129.1 - uncharacterized protein LOC105837693 - Monomorium pharaonis - 1 TMS

Uncharacterized protein of 160 aas and 2 TMSs, N- and C-terminal.
Example: UP of Ancylostoma ceylanicum
Protein: EYB88701.1 - hypothetical protein Y032_0242g3403 - Ancylostoma ceylanicum - 1 TMS

Uncharacterized protein of 172 aas and 2 TMSs, N- and C-termnal.
Example: UP of Ramazzottius varieornatus
Protein: GAV06980.1 - hypothetical protein RvY_16882 - Ramazzottius varieornatus - 1 TMS

Name of this entry: The Quiver/Sleepless//Dreammist (QSD) Family (TC 8.A.231).